Organism: Homo sapiens
Source: CORUM
Cell line: Huh-7 cells
Purification: coimmunoprecipitation; gst pull down
Reference: PMID 35122041

Subunits (3):
- TP53 (tumor protein p53): Cellular tumor antigen p53
- ALDOB (aldolase, fructose-bisphosphate B): Fructose-bisphosphate aldolase B
- G6PD (glucose-6-phosphate dehydrogenase): Glucose-6-phosphate 1-dehydrogenase

Complex: ALDOB-G6PD-p53 complex
Functions: gluconeogenesis; pentose-phosphate shunt; tricarboxylic acid cycle; glucose homeostasis; canonical glycolysis
Disease: Hepatic aldolase B (Aldob) suppresses hepatocellular carcinogenesis (HCC) by directly binding and inhibiting the rate-limiting enzyme in the pentose phosphate pathway, glucose-6-phosphate dehydrogenase (G6PD). A stage-dependent decrease of Aldob and increase of G6PD in human tumors are correlated with poor prognosis for patients with HCC. Loss of Aldob results in the dissociation of tthe Aldob-G6PD-p53 complex, which releases G6PD and enhances PPP metabolism to meet the bioenergetic demands for HCC progression (PMID: 35122041).
